Methylprednisolone
Homo sapiens, Comparative Toxicogenomics Database, MeSH D008775

Methylprednisolone results in decreased expression of mRNA:
- ACKR3, ADORA2A, AMIGO2, ASNS, BCL2A1, BST2, CCL20, CLGN, COXFA4L2, CXCL1, CXCL2, CXCL3, CXCL8, CXCR4, GBP1, GSDME, HERC5, HERC6, HILPDA, HSD11B1, IFI27, IFI35, IFI44, IFI44L, IFI6, IFIH1, IFIT1, IFIT3, IL1RN, IL23A, IL6, IRF7, ISG15, ISG20, LAMB3, LY6E, MARCKS, MET, MMP10, MMP12, MX1, NMB, NR4A3, OAS1, OAS3, OASL, PHGDH, PLPP3, PTGS2, RGS4, RIGI, RIPK2, RNF19B, RSAD2, SLC43A3, SLC7A11, SMS, SOD2, STAT1, STAT4, TLR2, TNFAIP2 (PMID 19192274)
- CYP3A4 (PMID 16837568)

Methylprednisolone results in increased expression of mRNA:
- ANTXR1, AOX1, CCN1, CCN2, CCN5, COL1A1, DIO2, EFEMP1, FBLN1, GPM6B, ID3, NID2, PRELP, STS, THBS1, TXNIP (PMID 19192274)
- ABCB1 (PMID 22079615)

Methylprednisolone results in decreased expression of protein:
- CCL20, CXCL8, IL6 (PMID 19192274)
- GFAP, MBP (PMID 18509235)
- VWF (PMID 20405515)

Methylprednisolone results in increased expression of protein:
- ABCB1 (PMID 22079615)
- F8 (PMID 20405515)
- VWF (PMID 7491699)

Methylprednisolone results in increased activity of protein:
- CYP3A4 (PMID 15964336)

Methylprednisolone results in decreased activity of protein:
- HTR3A (PMID 15329590)

Interactions in context:
- ABCB1 gene polymorphism affects the susceptibility to [Methotrexate co-treated with Methylprednisolone] (PMID 16932953)
- ABCB1 protein results in increased secretion of Methylprednisolone (PMID 22464980)
- ABCB1 protein results in increased susceptibility to [Methotrexate co-treated with Methylprednisolone] (PMID 16932953)
- Elacridar inhibits the reaction [ABCB1 protein results in increased secretion of Methylprednisolone] (PMID 22464980)
- valspodar inhibits the reaction [ABCB1 protein results in increased secretion of Methylprednisolone] (PMID 22464980)
- Methylprednisolone inhibits the reaction [ABCG2 protein affects the transport of 2-amino-1-methyl-6-phenylimidazo(4,5-b)pyridine] (PMID 15365089)
- Methylprednisolone binds to and results in decreased activity of AR protein (PMID 25752796)
- Methylprednisolone binds to and results in increased activity of AR protein (PMID 25752796)
- [Methylprednisolone co-treated with Lidocaine] results in decreased expression of CXCL8 protein (PMID 11280320)
- Methylprednisolone binds to and results in increased activity of ESR1 protein (PMID 25752796)
- Methylprednisolone inhibits the reaction [IL4 protein promotes the reaction [STAT6 protein binds to FCER2 promoter]] (PMID 11997017)
- Methylprednisolone inhibits the reaction [IL4 protein results in increased expression of FCER2 mRNA] (PMID 11997017)
- Methylprednisolone inhibits the reaction [IL4 protein results in increased expression of FCER2 protein] (PMID 11997017)
- [Methylprednisolone co-treated with Metoclopramide] results in decreased activity of HTR3A protein (PMID 15329590)
- [Methylprednisolone co-treated with ramosetron] results in decreased activity of HTR3A protein (PMID 15329590)
- Methylprednisolone inhibits the reaction [IL4 protein results in increased activity of and results in increased phosphorylation of STAT6 protein] (PMID 11997017)
- Methylprednisolone inhibits the reaction [IL4 protein results in increased expression of IL4R mRNA] (PMID 11997017)
- Methylprednisolone inhibits the reaction [IL4 protein results in increased expression of IL4R protein] (PMID 11997017)
- Methylprednisolone inhibits the reaction [IL4 protein results in increased phosphorylation of IL4R protein] (PMID 11997017)
- Methylprednisolone inhibits the reaction [IL4 protein results in increased phosphorylation of JAK1 protein] (PMID 11997017)
- Methylprednisolone inhibits the reaction [Lipopolysaccharides results in increased expression of PLA1A mRNA] (PMID 20573295)
- Methylprednisolone inhibits the reaction [Lipopolysaccharides results in increased expression of PLA2G4A mRNA] (PMID 20573295)

Effects on cell and tissue processes:
- Methylprednisolone results in increased apoptotic DNA fragmentation, in Blood, Lymphocytes (PMID 8786328)
- Methylprednisolone results in decreased apoptotic process, in Neutrophils, Cells, Cultured (PMID 7579413)
- Methylprednisolone results in decreased leukocyte chemotaxis, in Eosinophils, Cells, Cultured (PMID 7005265)
- Methylprednisolone results in increased positive regulation of cell death, in Synovial Membrane, Fibroblasts, Cell Line (PMID 19192274)
- Methylprednisolone inhibits the reaction [Histamine results in increased positive regulation of vascular permeability], in Human Umbilical Vein Endothelial Cells (PMID 24385420)
